12a-deshydroxy-desmethylanthrotainin (cpd35240) in ModelSEED biochemistry

formula C19H14NO8, charge -1, mass 384.321; SMILES NC(=O)C1=C([O-])C[C@]2(O)Cc3cc4cc(O)cc(O)c4c(O)c3C(=O)C2C1=O; InChIKey AXSNNFSQKXGTIH-JANGERMGSA-M

Synonyms: 3,4a,8,10,11-pentahydroxy-1,12-dioxo-1,4,4a,5,12,12a-hexahydrotetracene-2-carboxamide; 3,4a,8,10,11-pentahydroxy-1,12-dioxo-5,12a-dihydro-4H-tetracene-2-carboxamide

MetaCyc CPD-17876

Formed in:
- CPD-17877 <=> ACP + 12a-deshydroxy-desmethylanthrotainin (rxn44403)
Consumed in:
- NADPH + O2 + H+ + 12a-deshydroxy-desmethylanthrotainin => H2O + NADP + desmethylanthrotainin (rxn47953)